L-canavanine degradation I

Organisms with evidence: Canavalia ensiformis, Canavalia lineata
Source: MetaCyc

Reaction steps:
1. L-canavanine + H2O => H+ + L-canaline + urea (EC 3.5.3.1; RXN-34)
   enzyme: arginase, gene not recorded
2. 2 H+ + L-canaline + NADPH => L-homoserine + ammonium + NADP+ (EC 1.6.6.-; RXN-35)
   enzyme: canaline reductase, gene not recorded; inhibited by carboxymethoxylamine (competitive), hydroxylamine (competitive), N-ethylmaleimide

Identifier: PWY-31
Pathway class: Nitrogen Containing Secondary Compound Degradation
Expected taxonomic range: Fabaceae
References: PMID 1542671

Summary:
Canavanine, an arginine analog, accumulates in many leguminous plants as a nitrogen storage compound and an antimetabolite involved in plant defense. Arginase catalyzes the first step of canavanine degradation. The reaction releases the stored nitrogen as urea which is further degraded to ammonia by urease. Canaline is a byproduct of the arginase reaction. Canaline is toxic and does not accumulate in plants. The toxicity of canaline comes from its ability to form stable oximes with the carbonyl group of aldehydes and acids and thus depletes TCA cycle compounds. In addition, the formation of canaline-pyridoxal phosphate oxime with pyridoxal phosphate inhibits pyridoxal phosphate-containing enzymes. Canaline is irreversibly converted by canaline reductase which releases homoserine and ammonia. The carbon skeleton released in the form of homoserine supports the biosynthesis of other protein amino acids. In addition, canaline can also be detoxified to canaline-glyoxylate oxime or 3-oxoproprionate (reviewed in [Rosenthal90]).

The jack bean canaline reductase is a novel enzyme which is the only known enzyme to use NADPH to cleave an O-N bond [PMID 1542671].
